# References for 1.A.137. The Ductin Channel Complex (Ductin) Family (TC 1.A.137)

Birman, S., F.M. Meunier, B. Lesbats, J.P. Le Caer, J. Rossier, and M. Israël. (1990). A 15 kDa proteolipid found in mediatophore preparations from Torpedo electric organ presents high sequence homology with the bovine chromaffin granule protonophore. FEBS Lett. 261: 303-306.
Bloc, A., V. Bancila, M. Israël, and Y. Dunant. (2000). Reconstitution of mediatophore-supported quantal acetylcholine release. Metab Brain Dis 15: 1-16.
Jin, D., S. Muramatsu, N. Shimizu, S. Yokoyama, H. Hirai, K. Yamada, H.X. Liu, C. Higashida, M. Hashii, A. Higashida, M. Asano, S. Ohkuma, and H. Higashida. (2012). Dopamine release via the vacuolar ATPase V0 sector c-subunit, confirmed in N18 neuroblastoma cells, results in behavioral recovery in hemiparkinsonian mice. Neurochem Int 61: 907-912.
Sebők-Nagy, K., A. Blastyák, G. Juhász, and T. Páli. (2023). Reversible binding of divalent cations to protein assemblies-A putative new regulatory mechanism of membrane traffic processes. Front Mol Biosci 10: 1195010.
Tomina, Y. and M. Takahata. (2012). Discrimination learning with light stimuli in restrained American lobster. Behav Brain Res 229: 91-105.